Pathway figure: Therapeutic potential of H2S in ischemic diseases
Paper: Unlocking the gasotransmitter: hydrogen sulfide as a multitarget regulator in ischemia–reperfusion injury. Ye Chen, et al. Med Gas Res. 2026;16(3). PMC12935145, F4

Caption: Therapeutic potential of H2S in ischemic diseases.H2S can exert protective effects in ischemic stroke (IS), myocardial infarction (MI), acute kidney injury (AKI), liver injury, and acute lung injury (ALI) by regulating different signaling pathways. Created with Microsoft PowerPoint 2021, some of the image materials are from Home for Researchers (www.home-for-researchers.com). Akt: Protein kinase B; AMPK: AMP-activated protein kinase; Ang: angiopoietin; Bax: Bcl-2 associated X protein; Bcl-2: B-cell lymphoma 2; CBS: cystathionine-β-synthase; CSE: cystathionine-γ-cleaving enzyme; GPx: glutathione peroxidase; H2S: hydrogen sulfide; HO-1: heme oxygenase-1; IL-10: interleukin 10; IL-1β: interleukin 1β; iNOS: inducible nitric oxide synthase; MAPK: mitogen-activated protein kinase; MDA: malondialdehyde; MMP-9: matrix metalloproteinase-9; NF-κB: nuclear factor κB; NO: nitric oxide; ROS: reactive oxygen species; SIRT1; sirtuin1; TGF-β: transforming growth factor β; TNF-α: tumor necrosis factor α; VEGF: vascular endothelial growth factor
